Pathway: 1,4-dihydroxy-2-naphthoate biosynthesis
Organism: Synechococcus elongatus (strain ATCC 33912 / PCC 7942 / FACHB-805) (Anacystis nidulans R2)

Class: Quinol/quinone metabolism

Sub-pathway: 1,4-dihydroxy-2-naphthoate from chorismate
Step 2 of 7: 2-succinyl-5-enolpyruvyl-6-hydroxy-3-cyclohexene-1-carboxylate synthase, gene menD (Synpcc7942_1435), UniProt Q31NA4, EC 2.2.1.9
  isochorismate + 2-oxoglutarate + H(+) = 5-enolpyruvoyl-6-hydroxy-2-succinyl-cyclohex-3-ene-1-carboxylate + CO2 [RHEA:25593]
  Cofactors: Mg(2+), Mn(2+), thiamine diphosphate
  Function: Catalyzes the thiamine diphosphate-dependent decarboxylation of 2-oxoglutarate and the subsequent addition of the resulting succinic semialdehyde-thiamine pyrophosphate anion to isochorismate to yield 2-succinyl-5-enolpyruvyl-6-hydroxy-3-cyclohexene-1-carboxylate (SEPHCHC).
  Evidence for the pathway: by sequence model
Step 7 of 7: 1,4-dihydroxy-2-naphthoyl-CoA hydrolase, gene Synpcc7942_1744, UniProt Q31ME5, EC 3.1.2.28
  1,4-dihydroxy-2-naphthoyl-CoA + H2O = 1,4-dihydroxy-2-naphthoate + CoA + H(+) [RHEA:26309]
  Evidence for the pathway: by sequence model
